# U4/U6 small nuclear ribonucleoprotein particle
Organism: Homo sapiens
Source: HGNC, mainclass

Members (5):
PPIH, PRPF3, PRPF31, PRPF4, SNU13